XAB2: pathway-derived functional interactions
Reactome functional interaction network. Organism: Homo sapiens.

XAB2 acts on [catalysis, same complex, shared input] C9ORF78, CACTIN, CASC3, CWC25, CWF19L2, DDX41, DHX35, DHX38, DHX8, FAM32A, FAM50A, GCFC2, GPATCH1, LENG1, MAGOH, MAGOHB, NKAP, NSRP1, PPIG, PPIL4, PPWD1, PRKRIP1, PRPF18, RBM8A, SDE2, SLU7, STEEP1, SYF2, TFIP11, UPF3B, WDR70, YJU2.
XAB2 acts on and is acted on by [catalysis, same complex, shared input] DHX15.
XAB2 is acted on by [activation] ELL.
XAB2 is acted on by [catalysis, same complex, shared input] ACIN1, ALYREF, BUD13, CDC40, CHERP, DDX23, DDX39B, DDX42, DDX46, DDX5, DHX9, EFTUD2, FUS, GTF2F1, GTF2F2, HNRNPA1, HNRNPA2B1, HNRNPA3, HNRNPC, HNRNPD, HNRNPF, HNRNPH1, HNRNPH2, HNRNPK, HNRNPL, HNRNPM, HNRNPR, HNRNPU, MFAP1, MTREX, NCBP1, NCBP2, PCBP1, PCBP2, PHF5A, PNN, POLR2A, POLR2B, POLR2C, POLR2D, POLR2E, POLR2F, POLR2G, POLR2H, POLR2I, POLR2J, POLR2K, POLR2L, PQBP1, PRPF6, PRPF8, PTBP1, PUF60, RBM10, RBM17, RBMX, RBMX2, RNPS1, SAP18, SF3A1, SF3A2, SF3A3, SF3B1, SF3B2, SF3B3, SF3B4, SF3B5, SF3B6, SMNDC1, SNIP1, SNRNP200, SNRNP40, SNRPA1, SNRPB, SNRPB2, SNRPD1, SNRPD2, SNRPD3, SNRPE, SNRPF, SNRPG, SNRPN, SRRM1, SRRM2, SRRT, SRSF1, SRSF10, SRSF11, SRSF12, SRSF2, SRSF3, SRSF4, SRSF5, SRSF6, SRSF7, SRSF8, SRSF9, TRA2B, TXNL4A, U2AF1, U2AF1L4, U2AF2, U2SURP, WBP11, YBX1.
XAB2 is acted on by [catalysis, shared input] IK, PRPF38A, SMU1, TCERG1, UBL5, WBP4, ZMAT2.
XAB2 is acted on by [catalysis] LIG1, LIG3, XRCC1.
XAB2 is acted on by [expression control] FOS.
XAB2 is functionally linked, without direction, to [same complex, shared input] BCAS2, CCDC12, CCNH, CDC5L, CDK7, CTNNBL1, CUL4A, CUL4B, CWC15, CWC22, CWC27, DDB1, DHX16, EIF4A3, ERCC1, ERCC2, ERCC3, ERCC4, ERCC5, ERCC6, ERCC8, GPKOW, GTF2H1, GTF2H2, GTF2H3, GTF2H4, GTF2H5, HSPA8, MNAT1, PCNA, PLRG1, POLD1, POLD2, POLD3, POLD4, POLK, PPIL1, PPIL2, PPIL3, PRPF19, RBX1, RFC1, RFC2, RFC3, RFC4, RFC5, RNF113A, RPA1, RPA2, RPA3, RPS27A, TCEA1, UBA52, UBB, UBC, USP7, UVSSA, XPA.
XAB2 is functionally linked, without direction, to [same complex] AQR, BUD31, CCAR1, CD2BP2, CLP1, CPSF1, CPSF2, CPSF3, CPSF4, CPSF6, CPSF7, CRNKL1, CSTF1, CSTF2, CSTF2T, CSTF3, DNAJC8, ELAVL1, ELAVL2, FIP1L1, HNRNPA0, HNRNPUL1, ISY1, NUDT21, PABPN1, PAPOLA, PCF11, PPIE, PRCC, RBM22, RBM5, SNW1, SUGP1, SYMPK, WDR33, ZNF830.